KATNIP (Homo sapiens): relations recorded in Comparative Toxicogenomics Database
This database curates links between chemicals and genes. Its gene-to-gene pairs are inferred by rule, often only because both genes are linked to the same chemical, so the cited papers may not show a direct effect.

KATNIP has its expression controlled by INS [PMID 28628672].
KATNIP is affected by (+)-catechin [PMID 24763279]; (-)-epigallocatechin 3-gallate [PMID 22079256]; 3-isobutyl-1-methyl-7H-xanthine [PMID 28628672]; FR900359 [PMID 37730182]; Lactic Acid [PMID 30851411]; Resveratrol [PMID 23557933]; aflatoxin B1 [PMID 30157460]; benzo[a]pyrene [PMID 21632981, 30157460]; bisphenol A [PMID 28628672, 31601247]; butanal [PMID 26079696]; caffeine [PMID 35688186]; coumarin [PMID 35688186]; coumestrol [PMID 19167446]; dexamethasone [PMID 28628672]; dicrotophos [PMID 28302478]; fulvestrant [PMID 31601247]; indometacin [PMID 28628672]; methotrexate [PMID 24449571]; paracetamol [PMID 29067470]; potassium chromate [PMID 22079256]; quercetin [PMID 21632981]; temozolomide [PMID 31758290].